OptFlux repository model iBP722: Anaplerotic Reactions
Organism: an organism that the file does not name
3 reactions and 3 genes.
The model file names no subsystems; reactions are grouped by the subsystem or pathway that their identifiers have in BiGG, VMH, KEGG or MetaCyc, so a group may be only a fragment of its pathway.

- NADP+ + (S)-Malate => NADPH + CO2 + H+ + Pyruvate in the cytosol. (S)-Malate:NADP+ oxidoreductase(oxaloacetate-decarboxylating) (EC 1.1.1.40), encoded by Asuc_0669.
- Oxaloacetate + ATP <=> Phosphoenolpyruvate + ADP + CO2 in the cytosol. ATP:oxaloacetate carboxy-lyase (transphosphorylating;phosphoenolpyruvate-forming) (EC 4.1.1.49), encoded by Asuc_0221.
- Diphosphate + H2O => 2 Orthophosphate in the cytosol. diphosphate phosphohydrolase (EC 3.6.1.1), encoded by Asuc_0522.